MTOR signaling pathway
Targeting the mTOR-DEPTOR Pathway by CRL E3 Ubiquitin Ligases: Therapeutic Application. Yongchao Zhao, et al. Neoplasia. 2012 May;14(5):360-367. PMC3384423, F1

The mTOR signaling pathway. Arrows stand for activation; bars represent inhibition. represents phosphorylation. For details, see text.

Text mining of the figure suggests these Homo sapiens genes: NF1, PTEN, TSC2, TSC1, RHEB, RAN, RICTOR, MTOR, DEPTOR
